Regulon: MepR regulon
Organism: Staphylococcus haemolyticus JCSC1435
Source: RegPrecise 3
Regulator type: Transcription factor
Regulation mode: repressor
Size: 3 genes in 2 operons
Method: comparative genomics reconstruction; positions are relative to the first gene's start codon
Biological process: Multidrug resistance
Effector: Bis-indoles; Distamycin
Regulator family: MarR
Regulator locus tag: SH0675
Regulog: MepR - Staphylococcaceae

Regulated operons:
- mepR. Site: TCGTTAGACATCTAACGA at -32 (score 6). Genes: mepR (SH0675): multidrug binding repressor, MarR family.
- mepA-mepA. Sites: TAGTTAGATATCTAATTA at -49 (score 6.4); TTATTAGACATCTAACAT at -34 (score 5.5). Genes: mepA (SH0676): Na+-driven multidrug efflux pump, MATE family; mepA (SH0677): Na+-driven multidrug efflux pump, MATE family.
